Organism: Arabidopsis thaliana
Source: AraCyc PMN 17

Steps:
1. (2E,6E)-farnesyl pyrophosphate => 7-epi-α-selinene + pyrophosphate (EC 4.2.3.86)
   no enzyme is linked to this step in the database
2. (2E,6E)-farnesyl pyrophosphate => (+)-valencene + pyrophosphate (EC 4.2.3.73)
   enzyme: valencene synthase, encoded by AT5G44620, AT4G12300, AT4G22710, AT4G12330, AT4G22690

Genes (5): CYP706A3, CYP706A4, CYP706A2, CYP706A7, CYP706A1

Pathway name: valencene and 7-epi-α-selinene biosynthesis

Identifier: PWY-6291
Pathway class: Aroma Compound Biosynthesis; Sesquiterpenoid Biosynthesis
Linked pathways: (2E,6E)-farnesyl pyrophosphate -> trans, trans-farnesyl pyrophosphate biosynthesis
